MNXR161849: Phospholipid: diacylglycerol acyltransferase (18:1(9Z)/16:0/16:1(9Z))

Reaction: 1-22:6(4Z,7Z,10Z,13Z,16Z,19Z)-2-lysophosphatidylethanolamine (MNXM1091658) + Triacylglycerol (18:1(9Z)/16:0/16:1(9Z)) (MNXM1094215) = Phosphatidylethanolamine(22:6(4Z,7Z,10Z,13Z,16Z,19Z)/16:1(9Z)) (MNXM1093913) + 1,2-Diacyl-sn-glycerol (1-(9Z)-octadecenoyl,2-hexadecanoyl, 18:1(9Z)/16:0) (MNXM146745)
Not balanced or not checked.
Compounds:
- 1-22:6(4Z,7Z,10Z,13Z,16Z,19Z)-2-lysophosphatidylethanolamine (MNXM1091658; biggM:1agpe226)
- Triacylglycerol (18:1(9Z)/16:0/16:1(9Z)) (MNXM1094215; biggM:tag1819Z1601619Z)
- Phosphatidylethanolamine(22:6(4Z,7Z,10Z,13Z,16Z,19Z)/16:1(9Z)) (MNXM1093913; biggM:pe226n31619Z)
- 1,2-Diacyl-sn-glycerol (1-(9Z)-octadecenoyl,2-hexadecanoyl, 18:1(9Z)/16:0) (MNXM146745; biggM:12dgr1819Z160)

The same reaction in each source database:
- BiGG PLDAGAT_OLE_PALM_HDE_PE_15_c (Phospholipid: diacylglycerol acyltransferase (18:1(9Z)/16:0/16:1(9Z))): 1-22:6(4Z,7Z,10Z,13Z,16Z,19Z)-2-lysophosphatidylethanolamine + Triacylglycerol (18:1(9Z)/16:0/16:1(9Z)) = 1,2-Diacyl-sn-glycerol (1-(9Z)-octadecenoyl,2-hexadecanoyl, 18:1(9Z)/16:0) + Phosphatidylethanolamine(22:6(4Z,7Z,10Z,13Z,16Z,19Z)/16:1(9Z))
